Double-Stranded-DNA-with-5-CC-3s (cpd26981) in ModelSEED biochemistry

formula C68H86N16O62P12R10, charge -12; SMILES *OP(=O)([O-])OC[C@H]1O[C@@H](*)C[C@@H]1OP(=O)([O-])OC[C@H]1O[C@@H](*)C[C@@H]1OP(=O)([O-])OC[C@H]1O[C@@H](n2cnc3c(=O)[nH]c(N)nc32)C[C@@H]1OP(=O)([O-])OC[C@H]1O[C@@H](n2cnc3c(=O)[nH]c(N)nc32)C[C@@H]1OP(=O)([O-])OC[C@H]1O[C@@H](*)C[C@@H]1OP(=O)([O-])O*.*OP(=O)([O-])OC[C@H]1O[C@@H](*)C[C@@H]1OP(=O)([O-])OC[C@H]1O[C@@H](n2ccc(N)nc2=O)C[C@@H]1OP(=O)([O-])OC[C@H]1O[C@@H](n2ccc(N)nc2=O)C[C@@H]1OP(=O)([O-])OC[C@H]1O[C@@H](*)C[C@@H]1OP(=O)([O-])OC[C@H]1O[C@@H](*)C[C@@H]1OP(=O)([O-])O*

Synonyms: a double stranded DNA containing the motif CC

MetaCyc Double-Stranded-DNA-with-5-CC-3s

Consumed in:
- Double-Stranded-DNA-with-5-CC-3s <=> 5-phosphooligonucleotides (rxn17818, EC 3.1.21.6)
- H2O + Double-Stranded-DNA-with-5-CC-3s <=> 5-phosphooligonucleotides (rxn43160, EC 3.1.21.6)
- H2O + Double-Stranded-DNA-with-5-CC-3s <=> H+ + a double stranded DNA containing a nicked CC motif (rxn59113)